RhoJ facilitates angiogenesis in glioblastoma via JNK/VEGFR2 mediated activation of PAK and ERK signaling pathways
RhoJ facilitates angiogenesis in glioblastoma via JNK/VEGFR2 mediated activation of PAK and ERK signaling pathways. Mei Wang, et al. Int J Biol Sci. 2022;18(3):942-955. PMC8771846, F7

Schematic illustration of JNK-VEGFR2-RhoJ-PAK2/PAK4-BRAF-ERK pathway regulating GBM angiogenesis. JNK inhibitor SP600125 inhibits RhoJ expression level, the phosphorylation level of VEGFR2, and its downstream PAK and ERK1/2 signaling pathways, which regulate endothelial cell function and further impact GBM angiogenesis and progression.

Possible Homo sapiens genes, matched automatically to the figure's text: TNF, RHOJ, PAK2, PAK4
